Complex: YAP-PRDM4 transcription factor complex
Species: Homo sapiens
Database: CORUM
Functions: integrin activation; hippo signaling
Cell line: HEK293 cells
Purification: coimmunoprecipitation
Reference: PMID 29669796

Subunits (2):
- PRDM4 (PR/SET domain 4): PR domain zinc finger protein 4
- YAP1 (Yes1 associated transcriptional regulator): Transcriptional coactivator YAP1
